Transcription factor: MAFK (MAF bZIP transcription factor K)
Species: Homo sapiens
Database: HTRIdb
Content: experimentally verified transcription factor binding to human genes, grouped by technique and paper

Electrophoretic Mobility Shift Assay, PMID 11013233 (1):
NQO1
